Organism: Prochlorococcus marinus (strain MIT 9215)

Member: D-fructose 1,6-bisphosphatase class 2/sedoheptulose 1,7-bisphosphatase, gene P9215_08611, UniProt A8G4E5, EC 3.1.3.11, 3.1.3.37
  beta-D-fructose 1,6-bisphosphate + H2O = beta-D-fructose 6-phosphate + phosphate [RHEA:11064]
  D-sedoheptulose 1,7-bisphosphate + H2O = D-sedoheptulose 7-phosphate + phosphate [RHEA:17461]
  Cofactors: Mn(2+)
  Function: Catalyzes the hydrolysis of fructose 1,6-bisphosphate (Fru 1,6-P2) and sedoheptulose 1,7-bisphosphate (Sed 1,7-P2) to fructose 6-phosphate and sedoheptulose 7-phosphate, respectively.

Pathway: Calvin cycle (carbohydrate biosynthesis) in Prochlorococcus marinus (strain MIT 9215).
